Pathway figure: Diagram depicts the multitarget actions of SCFAs, polyphenols, saponins, and organic acids
Paper: The gut resistome in poultry production: microbial ecology, antibiotic use, and sustainable control approaches. Zonghui Jian, et al. Front Microbiol. 2026 Feb 24;17(NA). PMC12971721, F5
Automatic matches of the figure's words to Homo sapiens gene names (unchecked): AHR, IMPACT, NLRP3

Caption: The diagram depicts the multitarget actions of SCFAs, polyphenols, saponins, and organic acids. These compounds generate an acidic microenvironment and disrupt bacterial membranes, directly suppressing ARB proliferation. Metabolites such as butyrate downregulate conjugation machinery, thereby limiting plasmid-mediated HGT. These interventions favor beneficial taxa that competitively exclude opportunistic ARGs carriers. SCFAs upregulate ZO-1 and Occludin, strengthening epithelial integrity. At the molecular level, these phytochemicals activate GPR43 and AhR receptors while modulating NF-κB and NLRP3 inflammatory pathways. This immunomodulatory effect reduces inflammatory niches that favor resistant pathogen expansion
